Organism: Mus musculus
Source: PhosphoSitePlus regulatory sites

Modified sites with a known effect (3):
- K237 sumoylation: SRGASAFkEEPQTVP | domain Jun | function: intracellular localization | process: transcription, induced | PMID 18424718
- K267 sumoylation: MEDQERIkVERKRLR | domain bZIP_1 | function: intracellular localization | process: transcription, induced | PMID 18424718
- K301 sumoylation: EDKVKTLkAENAGLS | domain bZIP_1 | function: intracellular localization | process: transcription, induced | PMID 18424718

Protein: Junb (jun B proto-oncogene, AP-1 transcription factor subunit)
Protein type: Motility/polarity/chemotaxis; Oncoprotein; Transcription factor
UniProt: P09450
